Organism: Homo sapiens

Receptors in cell-cell communication lists:
S1PR1 (Sphingosine 1-phosphate receptor 1): listed by Pavlicev 2017
S1PR2 (Sphingosine 1-phosphate receptor 2): listed by Pavlicev 2017
S1PR3 (Sphingosine 1-phosphate receptor 3): listed by Pavlicev 2017
S1PR4 (Sphingosine 1-phosphate receptor 4): listed by Pavlicev 2017
S1PR5 (Sphingosine 1-phosphate receptor 5): listed by Pavlicev 2017

Ligand: ACER2
Protein name: Alkaline ceramidase 2